Organism: Homo sapiens
Source: CORUM
Cell line: human monocytes (PBMC); U937 cells
Purification: coimmunoprecipitation
Reference: PMID 10092105

Subunits (3):
- PLAUR (plasminogen activator, urokinase receptor): Urokinase plasminogen activator surface receptor
- PLAU (plasminogen activator, urokinase): Urokinase-type plasminogen activator
- IGF2R (insulin like growth factor 2 receptor): Cation-independent mannose-6-phosphate receptor

Complex: IGF2R-PLAUR-PLAU complex
It is shown that the mannose-6-phosphate/insulin-like growth factor II-receptor (M6P/IGFII-R), which binds LTGF- beta1, complexes with urokinase (plasminogen activator)-receptor (uPA-R) on the surface of human monocytes and directly binds plasminogen (Plg). Plasmin generated from Plg in the complex mediates release of TGF- beta1 when M6P/IGFII-R is associated with uPA-R. Thus, this interaction of M6P/IGFII-R and uPA-R suggests a potential mechanism for the generation of TGF- beta1 by cells. The M6P/IGFII-R-uPAR complex can simultaneously recruit the ligands uPA (Urokinase plasminogen activator), Plg (Plasminogen) and LTGF-beta1 (Latent transforming growth factor-beta1), and controls uPA-mediated activation of Plg to Plm for TGF-beta1 release.
Synonyms: IGF2R-uPAR-uPA complex
Functions: insulin-like growth factor receptor binding; urokinase plasminogen activator receptor activity
Disease: TGF-beta1 null mice exhibit a disastrous phenotype including multiorgan inflammatory syndrome, lack of Langerhans cells, progressive growth retardation and death by 4 weeks of age.
